nitrous oxide + H2O = 2 e(-) + 2 nitric oxide + 2 H(+)
Rhea reaction RHEA:10988

Left side:
- nitrous oxide [dinitrogen oxide]: CHEBI:17045; formula N2O, charge 0; SMILES N#[N+][O-]
- H2O [water]: CHEBI:15377; formula H2O, charge 0; SMILES O
Right side:
- 2 x e(-) [electron]: CHEBI:10545
- 2 x nitric oxide: CHEBI:16480; formula NO, charge 0; SMILES [N]=O
- 2 x H(+) [hydron]: CHEBI:15378; formula H, charge 1; SMILES [H+]
Reaction SMILES (left to right): N#[N+][O-].[H]O[H]>>[N]=O.[N]=O.[H+].[H+]
Status: approved, chemically balanced.
Cross-references: MetaCyc NITRIC-OXIDE-REDUCTASE-RXN; KEGG R00294

Literature: PMID:18433624, PMID:2542222
